Text mining of the figure suggests these Homo sapiens genes: MIA, COL2A1, IL4, IL13

Caption: Mechanism of action of Osteo‐F in osteoarthritis. Figure illustrates the multifaceted mechanism by which Osteo‐F mitigates OA. It encapsulates how Osteo‐F interacts with various molecular and cellular pathways to address the complex pathology of OA. COL, collagen; IL, interleukin; MMP, matrix metalloproteinase
Paper: Osteo‐F, a Newly Developed Herbal Formula, Ameliorates Osteoarthritis Through the NF‐κB/IκB/JNK Pathway Based on Network Pharmacology. Seong Chul Jin, et al. Food Sci Nutr. 2025 May;13(5). PMC12066244, F7
Pathway figure: Action of Osteo‐F in osteoarthritis
